Pathway figure: Epigenetic regulation throughout the S
Paper: Epigenetic Markers Associated with Schistosomiasis. R. A. Gomes Assenço, et al. Helminthologia. 2021 Mar;58(1):28-40. PMC7912237, Fig. 1

Caption: Epigenetic regulation throughout the S. mansoni cycle: The figure shows some epigenetic marks enriched in the different stages of S. mansoni and some miRNAs involved in parasite-host interaction. Larval stage mucins (SmPoMuc) interact with snail immunity proteins. The intermediate host has downregulation of several miRNA and piRNA biogenesis pathway proteins during miracidium penetration and also during the subsequent stages of development. The most enriched epigenetic marks in cercariae are characteristics of gene silencing. In schistosomes, miRNAs 277 and 4989 may be related to adult worm development. In adults there is an enrichment of epigenetic marks associated with eucromatization. There are miRNAs from the parasite that have already been found in human serum and have been proposed as possible diagnostic biomarkers.
